Possible Homo sapiens genes, matched automatically to the figure's text: ABCB1, IL36G, NFKB1, RELA, SYT1, GORASP1, WNK1, CD40, ARHGEF7, ASCC1, H3P40, NFKBIA

Caption: Graph of the potential mechanism of KCNQ1OT1 contributing to AED resistance through the miR-138-5p/ABCB1 axis in intractable epilepsy. In summary, the levels of KCNQ1OT1 and P-gp were elevated in PHT-resistant endothelial cells. KCNQ1OT1 contributed to P-gp/ABCB1 expression by activating the NF-κB signaling pathway as a sponge of miR-138-5p, thus limiting the delivery of AEDs from the blood to the target epileptic tissue.
Paper: Long Non-coding RNA KCNQ1OT1 Contributes to Antiepileptic Drug Resistance Through the miR-138-5p/ABCB1 Axis in vitro. Yangmei Xie, et al. Front Neurosci. 2019;13:1358. PMC6928106, F5
Pathway figure: Graph of the potential mechanism of KCNQ1OT1 contributing to AED resistance through the miR-138-5p/ABCB1 axis in intractable epilepsy
